Reactions with no subsystem in Rothia mucilaginosa ATCC 25296 (part 3 of 6)
Subsystem of iRM23NL: Genome-scale metabolic model of Rothia mucilaginosa DSM20746 (BioModels MODEL2310240001), a genome-scale metabolic model of Rothia mucilaginosa ATCC 25296. It holds 690 reactions and 219 genes.

215. RNTR3_2
   CTP + Reduced FMN => DCTP + FMN C17H19N4O9P + H2O  (cytosol)

216. FMN adenylyltransferase (FMNAT_1)
   ATP + FMN C17H19N4O9P + H+ => FAD + Diphosphate  (cytosol)

217. FMN reductase  NADPH dependent (FMNRy)
   FMN C17H19N4O9P + H+ + NADPH => Flavin mononucleotide reduced C17H21N4O9P + NADP+  (cytosol)
   MetaNetX MNXR99608

218. FMN dependent monooxygenase  ethanesulfonate (FDMO1)
   Ethanesulfonate + Flavin mononucleotide reduced C17H21N4O9P + O2 => Acetaldehyde + FMN C17H19N4O9P + H2O + H+ + Sulfite  (cytosol)
   Genes: ROTMU0001_RS08420
   MetaNetX MNXR99486

219. FMN dependent monooxygenase  butanesulfonate (FDMO2_1)
   Butanesulfonate + Flavin mononucleotide reduced C17H21N4O9P + O2 => Butanal + FMN C17H19N4O9P + H2O + H+ + Sulfite  (cytosol)
   Genes: ROTMU0001_RS08420
   MetaNetX MNXR99488

220. Aldehyde dehydrogenase (butanal, NAD) (ALDD4)
   Butanal + H2O + NAD+ => Butyrate (n-C4:0) + 2 H+ + NADH  (cytosol)
   MetaNetX MNXR95755

221. Butyrate kinase (BUTKr), EC 2.7.2.7
   ATP + Butyrate (n-C4:0) <=> ADP + Butanoyl phosphate  (cytosol)
   MetaNetX MNXR96349

222. FMN dependent monooxygenase  hexanesulfonate (FDMO3_1)
   Flavin mononucleotide reduced C17H21N4O9P + Hexanesulfonate + O2 => FMN C17H19N4O9P + H2O + H+ + Hexanal + Sulfite  (cytosol)
   Genes: ROTMU0001_RS08420
   MetaNetX MNXR99490

223. Aldehyde dehydrogenase  hexanal  NAD (ALDD6), EC 1.2.1.3, 1.2.1.36, 1.2.1.48, 1.2.1.5
   H2O + Hexanal + NAD+ => 2 H+ + Hexanoate (n-C6:0) + NADH  (cytosol)
   MetaNetX MNXR95758

224. Fatty acid  CoA ligase  hexanoate (FACOAL60i)
   ATP + CoA + Hexanoate (n-C6:0) => AMP + Hexanoyl-CoA (n-C6:0CoA) + Diphosphate  (cytosol)

225. Acyl-CoA dehydrogenase (hexanoyl-CoA) (ACOAD2), EC 1.3.1.44
   H+ + Trans-Hex-2-enoyl-CoA + NADH <=> Hexanoyl-CoA (n-C6:0CoA) + NAD+  (cytosol)
   MetaNetX MNXR95308

226. Fatty-acid-CoA thioesterase (hexanoate) (FACOAE60)
   H2O + Hexanoyl-CoA (n-C6:0CoA) => CoA + H+ + Hexanoate (n-C6:0)  (cytosol)
   Genes: ROTMU0001_RS03385
   MetaNetX MNXR99139

227. FMN dependent monooxygenase  taurine (FDMO4_1)
   Flavin mononucleotide reduced C17H21N4O9P + O2 + Taurine => Aminoacetaldehyde C2H5NO + FMN C17H19N4O9P + H2O + H+ + Sulfite  (cytosol)
   Genes: ROTMU0001_RS08420
   MetaNetX MNXR99492

228. Aldehyde dehydrogenase  aminoacetaldehyde  NAD (ALDD31_1)
   Aminoacetaldehyde C2H5NO + H2O + NAD+ => Glycine + 2 H+ + NADH  (cytosol)
   MetaNetX MNXR95752

229. FMN dependent monooxygenase  sulfoacetate (FDMO5_1)
   Flavin mononucleotide reduced C17H21N4O9P + O2 + Sulfoacetate => FMN C17H19N4O9P + Glyoxylate + H2O + H+ + Sulfite  (cytosol)
   Genes: ROTMU0001_RS08420
   MetaNetX MNXR99494

230. FMN dependent monooxygenase  isethionate (FDMO6_1)
   Flavin mononucleotide reduced C17H21N4O9P + Isethionate + O2 => FMN C17H19N4O9P + Glycolaldehyde + H2O + H+ + Sulfite  (cytosol)
   Genes: ROTMU0001_RS08420
   MetaNetX MNXR99496

231. Glycoaldehydye reversible transport (GCALDt)
   Glycolaldehyde [extracellular space] <=> Glycolaldehyde [cytosol]
   MetaNetX MNXR100061

232. FmnRD dependent monooxygenase  methanesulfonate (FDMO_1)
   Flavin mononucleotide reduced C17H21N4O9P + Methanesulfonate + O2 => Formaldehyde + FMN C17H19N4O9P + H2O + H+ + Sulfite  (cytosol)
   Genes: ROTMU0001_RS08420
   MetaNetX MNXR99497

233. Phosphoenolpyruvate transport via diffusion extracellular to cytosol (PEPtex)
   Phosphoenolpyruvate [cytosol] <=> Phosphoenolpyruvate [extracellular space]
   MetaNetX MNXR102494

234. Beta Alanine transport in via proton symport (BALAt2r)
   Beta-Alanine [extracellular space] + H+ [extracellular space] => Beta-Alanine [cytosol] + H+ [cytosol]
   Genes: ROTMU0001_RS08720
   Rhea 29459, 29460; MetaNetX MNXR96212

235. Beta-alanine transport via diffusion (extracellular to periplasm) (BALAtex)
   Beta-Alanine [extracellular space] <=> Beta-Alanine [periplasm]
   MetaNetX MNXR95682

236. Beta-alanine transport in via proton symport (periplasm) (BALAt2pp)
   Beta-Alanine [periplasm] + H+ [periplasm] => Beta-Alanine [cytosol] + H+ [cytosol]
   Genes: ROTMU0001_RS07320
   Rhea 29459, 29460; MetaNetX MNXR96212

237. Beta glucosidase  methyl alpha D glucoside (BG_MADG), EC 3.2.1.21
   H2O + Alpha Methyl D glucoside => D-Glucose + Methanol  (extracellular space)
   Genes: ROTMU0001_RS06450
   MetaNetX MNXR142673

238. Beta glucosidase (BG_MBDG), EC 3.2.1.21
   H2O + Beta Methylglucoside => D-Glucose + Methanol  (extracellular space)
   Genes: ROTMU0001_RS06450
   MetaNetX MNXR96248

239. 3',5'-bisphosphate nucleotidase (BPNT), EC 3.1.3.7, 3.1.3.97
   H2O + Adenosine 3',5'-bisphosphate => AMP + Phosphate  (cytosol)
   Rhea 10040, 10041; KEGG R00188; MetaNetX MNXR96321

240. Benzoylsuccinyl-CoA thiolase (BSCT)
   CoA + 4 H+ + O-Succinylbenzoyl-CoA <=> Benzoyl-CoA + Succinyl-CoA  (cytosol)
   MetaNetX MNXR96324

241. R R  butanediol dehydrogenase (BTDD_RR), EC 1.1.1.4
   R R 2 3 Butanediol + NAD+ <=> R Acetoin + H+ + NADH  (cytosol)
   Genes: ROTMU0001_RS07840
   MetaNetX MNXR96327

242. Acetoin efflux  via ABC system (ACTNabc1)
   R Acetoin [cytosol] + ATP [cytosol] + H2O [cytosol] => R Acetoin [extracellular space] + ADP [cytosol] + H+ [cytosol] + Phosphate [cytosol]
   Genes: ROTMU0001_RS00010 and ROTMU0001_RS03200
   MetaNetX MNXR95425

243. Acetoin transport via ABC system (ACTNabc)
   R Acetoin [extracellular space] + ATP [cytosol] + H2O [cytosol] => R Acetoin [cytosol] + ADP [cytosol] + H+ [cytosol] + Phosphate [cytosol]
   Genes: ROTMU0001_RS00010 and ROTMU0001_RS03200
   MetaNetX MNXR95424

244. R acetoin diffusion (ACTNdiff)
   R Acetoin [extracellular space] <=> R Acetoin [cytosol]

245. Butanesulfonate transport via ABC system (BUTSabc)
   ATP [cytosol] + Butanesulfonate [extracellular space] + H2O [cytosol] => ADP [cytosol] + Butanesulfonate [cytosol] + H+ [cytosol] + Phosphate [cytosol]
   Genes: ROTMU0001_RS08405
   MetaNetX MNXR96350

246. Benzoate transport (diffusion) (BZt)
   Benzoate [extracellular space] <=> Benzoate [cytosol]
   Genes: none (spontaneous)
   Rhea 32811, 32812; MetaNetX MNXR96370

247. Cellobiose transport (transport mechanism unknown - evidence from biolog data) (CELLB_Et)
   Cellobiose [extracellular space] <=> Cellobiose [cytosol]

248. L-Cysteinylglycine (Cys-Gly) transport via ABC system (periplasm) (CGLYabcpp)
   ATP [cytosol] + Cys Gly [periplasm] + H2O [cytosol] => ADP [cytosol] + Cys Gly [cytosol] + H+ [cytosol] + Phosphate [cytosol]
   Genes: ROTMU0001_RS05820 or (ROTMU0001_RS05820 and ROTMU0001_RS08560)
   MetaNetX MNXR96656

249. Citrate lyase (CITL), EC 4.1.3.6
   Citrate => Acetate + Oxaloacetate  (cytosol)
   Genes: ROTMU0001_RS00730
   Rhea 10760, 10761; KEGG R00362; MetaNetX MNXR96731

250. Chloride (Cl-1) transport via diffusion (extracellular to periplasm) (CLtex)
   Chloride [extracellular space] <=> Chloride [periplasm]
   Rhea 29823, 29824; MetaNetX MNXR96797

251. Chloride ion transport in via diffusion (periplasm) (CLtipp)
   Chloride [periplasm] => Chloride [cytosol]

252. Chloride transport out via proton antiport (2:1) (periplasm) (CLt3_2pp)
   2 Chloride [cytosol] + H+ [periplasm] => 2 Chloride [periplasm] + H+ [cytosol]
   Genes: ROTMU0001_RS04090
   Rhea 29567, 29568; MetaNetX MNXR96796

253. CMP nucleosidase (CMPN), EC 3.2.2.10
   CMP + H2O => Cytosine + Alpha-D-Ribose 5-phosphate  (cytosol)
   MetaNetX MNXR96804

254. Cytosine 5 methyltransferase (CYTOM), EC 2.1.1.37
   S-Adenosyl-L-methionine + Cytosine <=> 5-Methylcytosine + S-Adenosyl-L-homocysteine + H+  (cytosol)
   MetaNetX MNXR97062

255. 5-methyltetrahydropteroyltriglutamate methyltransferase (MHPGLUT2)
   S-Adenosyl-L-homocysteine + H+ + 5 Methyltetrahydropteroyltri L glutamate C25H36N8O12 <=> S-Adenosyl-L-methionine + Tetrahydropteroyltri L glutamate C24H34N8O12  (cytosol)

256. S-adenosylmethione:2-demthylmenaquinole methyltransferase (menaquinone 8) (AMMQLT8), EC 2.1.1.163
   2-Demethylmenaquinol 8 + S-Adenosyl-L-methionine => S-Adenosyl-L-homocysteine + H+ + Menaquinol 8  (cytosol)
   Rhea 30063, 30064; MetaNetX MNXR95819

257. Cytochrome oxidase bd (menaquinol-8: 2 protons) (periplasm) (CYTBD2pp)
   2 H+ [cytosol] + Menaquinol 8 [cytosol] + 0.5 O2 [cytosol] => H2O [cytosol] + 2 H+ [periplasm] + Menaquinone 8 [cytosol]
   Genes: ROTMU0001_RS01910
   MetaNetX MNXR97032

258. L-Lactate dehydrogenase (menaquinone) (L_LACD3), EC 1.1.2.3
   L-Lactate + Menaquinone 8 => Menaquinol 8 + Pyruvate  (cytosol)
   Genes: ROTMU0001_RS03890 and ROTMU0001_RS03895 and ROTMU0001_RS03900
   MetaNetX MNXR101275

259. Menaquinone cytochrome oxidoreductase (periplasmic) 3 proton translocated / 2e- (CYTMQOR3pp)
   2 Ferricytochrome c [cytosol] + H+ [cytosol] + Menaquinol 8 [cytosol] => 2 Ferrocytochrome C [cytosol] + 3 H+ [periplasm] + Menaquinone 8 [cytosol]
   Genes: ROTMU0001_RS07585
   MetaNetX MNXR138201

260. Nitrate reductase (Cytochrome c) periplasmic (NO3R3pp)
   2 Ferrocytochrome C [cytosol] + 4 H+ [cytosol] + Nitrate [cytosol] => 2 Ferricytochrome c [cytosol] + H2O [cytosol] + 2 H+ [periplasm] + Nitrite [cytosol]
   MetaNetX MNXR138656

261. Malate dehydrogenase (menaquinone 8 as acceptor) (MDH3)
   L-Malate + Menaquinone 8 => Menaquinol 8 + Oxaloacetate  (cytosol)
   Genes: ROTMU0001_RS05815
   Rhea 29087, 29088; MetaNetX MNXR101441

262. Nitric Oxide reductase (cytochrome b) periplasmic (NORZpp)
   Menaquinol 8 [cytosol] + 2 Nitric oxide [periplasm] => H2O [periplasm] + Menaquinone 8 [cytosol] + Nitrous oxide [periplasm]
   Genes: ROTMU0001_RS08110
   MetaNetX MNXR102004

263. NADPH Quinone Reductase (Menaquinone-8) (NADPHQR3)
   H+ + Menaquinone 8 + NADPH => Menaquinol 8 + NADP+  (cytosol)
   Genes: ROTMU0001_RS02485
   Rhea 29115, 29116; MetaNetX MNXR101892

264. Dihydroorotic acid (menaquinone-8) (DHORD5), EC 1.3.5.2
   (S)-Dihydroorotate + Menaquinone 8 => Menaquinol 8 + Orotate  (cytosol)
   Genes: ROTMU0001_RS07810
   Rhea 29199, 29200; MetaNetX MNXR97421

265. Nitrious oxide transport via diffusion (extracellular to periplasm) (N2Otex)
   Nitrous oxide [extracellular space] <=> Nitrous oxide [periplasm]
   MetaNetX MNXR101797

266. S-adenosylmethione:2-demthylmenaquinone methyltransferase (menaquinone 8) (AMMQT8)
   2-Demethylmenaquinone 8 + S-Adenosyl-L-methionine + H+ => S-Adenosyl-L-homocysteine + Menaquinol 8  (cytosol)
   MetaNetX MNXR95822

267. 5-hydroxybenzimidazole methyltransferase (5HBZIDMT)
   5-hydroxybenzimidazole + 2 S-Adenosyl-L-methionine + NADPH => 2 S-Adenosyl-L-homocysteine + 5,6-Dimethylbenzimidazole + H2O + H+ + NADP+  (cytosol)
   MetaNetX MNXR95075

268. MNXR18583 (DMBI)
   Reduced FMN + NADH + O2 <=> H+ + Barbiturate + 5,6-Dimethylbenzimidazole + D-Erythrose 4-phosphate + H2O + NAD+  (cytosol)

269. MNXR70450 (BARB)
   H2O + NAD+ + Uracil <=> Barbiturate + H+ + NADH  (cytosol)

270. CO2 transporter via diffusion (CO2t)
   CO2 [extracellular space] <=> CO2 [cytosol]
   Genes: none (spontaneous)
   MetaNetX MNXR96810

271. CO2 transport via diffusion (extracellular to periplasm) (CO2tex)
   CO2 [extracellular space] <=> CO2 [periplasm]
   Genes: none (spontaneous)
   MetaNetX MNXR96810

272. CO2 transporter via diffusion (periplasm) (CO2tpp)
   CO2 [periplasm] <=> CO2 [cytosol]
   Genes: none (spontaneous)
   MetaNetX MNXR96810

273. Cobalt transport via ABC system (COabc)
   ATP [cytosol] + Co2+ [extracellular space] + H2O [cytosol] => ADP [cytosol] + Co2+ [cytosol] + H+ [cytosol] + Phosphate [cytosol]
   Genes: ROTMU0001_RS07955
   Rhea 32779, 32780; MetaNetX MNXR96862

274. Cobalt (Co+2) transport out via proton antiport (periplasm) (COBALT2t3pp)
   Co2+ [cytosol] + H+ [periplasm] => Co2+ [periplasm] + H+ [cytosol]
   Genes: ROTMU0001_RS02000
   MetaNetX MNXR96820

275. Cobalt II transport via ABC system periplasm I (Cobalt2abcppI)
   ATP [cytosol] + Co2+ [periplasm] + H2O [cytosol] => ADP [cytosol] + Co2+ [cytosol] + H+ [cytosol] + Phosphate [cytosol]
   Genes: ROTMU0001_RS09130
   Rhea 32779, 32780; MetaNetX MNXR96862

276. L cysteine reversible transport via proton symport (CYSt2r)
   L-Cysteine [extracellular space] + H+ [extracellular space] => L-Cysteine [cytosol] + H+ [cytosol]
   MetaNetX MNXR97027

277. L-cysteine export via ABC system (cytoplasm to periplasm) (CYSabc2pp), EC 3.6.3.21
   ATP [cytosol] + L-Cysteine [cytosol] + H2O [cytosol] => ADP [cytosol] + L-Cysteine [periplasm] + H+ [cytosol] + Phosphate [cytosol]
   Genes: ROTMU0001_RS01910
   Rhea 29783, 29784; MetaNetX MNXR97026

278. L-cysteine transport via diffusion (extracellular to periplasm) (CYStex)
   L-Cysteine [extracellular space] <=> L-Cysteine [periplasm]
   Rhea 29655, 29656; MetaNetX MNXR97029

279. Thiazole phosphate synthesis (THZPSN)
   ATP + L-Cysteine + 1-deoxy-D-xylulose 5-phosphate + L-Tyrosine => 4-Hydroxy-benzyl alcohol + 4-Methyl-5-(2-phosphoethyl)-thiazole + L-Alanine + AMP + CO2 + H2O + H+ + Diphosphate  (cytosol)
   Genes: thiS or ROTMU0001_RS04505
   MetaNetX MNXR104858

280. Cytidine transport in via proton symport (periplasm) (CYTDt2pp)
   Cytidine [periplasm] + H+ [periplasm] => Cytidine [cytosol] + H+ [cytosol]
   Rhea 29983, 29984; MetaNetX MNXR97044

281. DATP amine hydrolysis (spontaneous) (DATPHs)
   DATP + H2O + H+ => DITP(4-) + Ammonium  (cytosol)
   Genes: none (spontaneous)
   MetaNetX MNXR97174

282. Decanoate transport via diffusion (extracellular to periplasm) (DCAtex)
   Decanoate (n-C10:0) [extracellular space] => Decanoate (n-C10:0) [periplasm]
   MetaNetX MNXR97181

283. Fatty-acid-CoA ligase (decanoate transport via vectoral Co-A coupling) (FACOAL100t2pp)
   ATP [cytosol] + CoA [cytosol] + Decanoate (n-C10:0) [periplasm] + H+ [periplasm] => AMP [cytosol] + Decanoyl-CoA (n-C10:0CoA) [cytosol] + H+ [cytosol] + Diphosphate [cytosol]
   Genes: ROTMU0001_RS00645
   MetaNetX MNXR99142

284. Fatty-acid-CoA thioesterase (decanoate) (FACOAE100), EC 3.1.2.2
   Decanoyl-CoA (n-C10:0CoA) + H2O => CoA + Decanoate (n-C10:0) + H+  (cytosol)
   Genes: ROTMU0001_RS03385
   MetaNetX MNXR99127

285. Fatty acid synthase  n C120 (FAS120), EC 2.3.1.85
   Decanoate (n-C10:0) + 3 H+ + Malonyl CoA + 2 NADPH => CO2 + CoA + Dodecanoate (n-C12:0) + H2O + 2 NADP+  (cytosol)
   MetaNetX MNXR99386

286. 2-acyl-glycerophospho-ethanolamine acyltransferase (n-C12:0) (2AGPEAT120)
   2-Acyl-sn-glycero-3-phosphoethanolamine (n-C12:0) + ATP + Dodecanoate (n-C12:0) => AMP + Phosphatidylethanolamine (didodecanoyl, n-C12:0) + Diphosphate  (cytosol)
   MetaNetX MNXR94757

287. Phosphatidylethanolamine transport via ABC system (n-C12:0, periplasm) (PE120abcpp)
   ATP [cytosol] + H2O [cytosol] + Phosphatidylethanolamine (didodecanoyl, n-C12:0) [cytosol] => ADP [cytosol] + H+ [cytosol] + Phosphatidylethanolamine (didodecanoyl, n-C12:0) [periplasm] + Phosphate [cytosol]
   Genes: ROTMU0001_RS03925
   MetaNetX MNXR102441

288. Phospholipase A1 (phosphatidylethanolamine, n-C12:0) (periplasm) (PLIPA1E120pp)
   H2O + Phosphatidylethanolamine (didodecanoyl, n-C12:0) => 2-Acyl-sn-glycero-3-phosphoethanolamine (n-C12:0) + Dodecanoate (n-C12:0) + H+  (periplasm)
   MetaNetX MNXR102974

289. 2-Acyl-sn-glycero-3-phosphoethanolamine (n-C12:0) transporter via facilitated diffusion (periplasm) (2AGPE120tipp)
   2-Acyl-sn-glycero-3-phosphoethanolamine (n-C12:0) [periplasm] => 2-Acyl-sn-glycero-3-phosphoethanolamine (n-C12:0) [cytosol]
   MetaNetX MNXR94750

290. Fatty-acid-CoA ligase (dodecanoate transport via vectoral Co-A coupling) (FACOAL120t2pp)
   ATP [cytosol] + CoA [cytosol] + Dodecanoate (n-C12:0) [periplasm] + H+ [periplasm] => AMP [cytosol] + Dodecanoyl-CoA (n-C12:0CoA) [cytosol] + H+ [cytosol] + Diphosphate [cytosol]
   Genes: ROTMU0001_RS00645
   MetaNetX MNXR99144

291. Fatty-acid-CoA thioesterase (dodecanoate) (FACOAE120), EC 3.1.2.2
   Dodecanoyl-CoA (n-C12:0CoA) + H2O => CoA + Dodecanoate (n-C12:0) + H+  (cytosol)
   Genes: ROTMU0001_RS03385
   MetaNetX MNXR99128

292. 2-acyl-glycerophospho-glycerol acyltransferase (n-C12:0) (2AGPGAT120)
   2-Acyl-sn-glycero-3-phosphoglycerol (n-C12:0) + ATP + Dodecanoate (n-C12:0) => AMP + Phosphatidylglycerol (didodecanoyl, n-C12:0) + Diphosphate  (cytosol)
   MetaNetX MNXR94771

293. Phosphatidylglycerol transport via ABC system (n-C12:0, periplasm) (PG120abcpp)
   ATP [cytosol] + H2O [cytosol] + Phosphatidylglycerol (didodecanoyl, n-C12:0) [cytosol] => ADP [cytosol] + H+ [cytosol] + Phosphatidylglycerol (didodecanoyl, n-C12:0) [periplasm] + Phosphate [cytosol]
   Genes: ROTMU0001_RS03925
   MetaNetX MNXR102516

294. Phospholipase A1 (phosphatidylglycerol, n-C12:0) (periplasm) (PLIPA1G120pp)
   H2O + Phosphatidylglycerol (didodecanoyl, n-C12:0) => 2-Acyl-sn-glycero-3-phosphoglycerol (n-C12:0) + Dodecanoate (n-C12:0) + H+  (periplasm)
   MetaNetX MNXR102981

295. 2-Acyl-sn-glycero-3-phosphoglycerol (n-C12:0) transporter via facilitated diffusion (periplasm) (2AGPG120tipp)
   2-Acyl-sn-glycero-3-phosphoglycerol (n-C12:0) [periplasm] => 2-Acyl-sn-glycero-3-phosphoglycerol (n-C12:0) [cytosol]
   MetaNetX MNXR94764

296. Fatty acid synthase  n C140 (FAS140), EC 2.3.1.85
   Dodecanoate (n-C12:0) + 3 H+ + Malonyl CoA + 2 NADPH => CO2 + CoA + H2O + 2 NADP+ + Tetradecanoate (n-C14:0)  (cytosol)
   MetaNetX MNXR99390

297. 2-acyl-glycerophospho-glycerol acyltransferase (n-C14:0) (2AGPGAT140)
   2-Acyl-sn-glycero-3-phosphoglycerol (n-C14:0) + ATP + Tetradecanoate (n-C14:0) => AMP + Phosphatidylglycerol (ditetradecanoyl, n-C14:0) + Diphosphate  (cytosol)
   MetaNetX MNXR94772

298. Phosphatidylglycerol transport via ABC system (n-C14:0, periplasm) (PG140abcpp)
   ATP [cytosol] + H2O [cytosol] + Phosphatidylglycerol (ditetradecanoyl, n-C14:0) [cytosol] => ADP [cytosol] + H+ [cytosol] + Phosphatidylglycerol (ditetradecanoyl, n-C14:0) [periplasm] + Phosphate [cytosol]
   Genes: ROTMU0001_RS03925
   MetaNetX MNXR102517

299. Phospholipase A1 (phosphatidylglycerol, n-C14:0) (periplasm) (PLIPA1G140pp)
   H2O + Phosphatidylglycerol (ditetradecanoyl, n-C14:0) => 2-Acyl-sn-glycero-3-phosphoglycerol (n-C14:0) + H+ + Tetradecanoate (n-C14:0)  (periplasm)
   MetaNetX MNXR102982

300. 2-Acyl-sn-glycero-3-phosphoglycerol (n-C14:0) transporter via facilitated diffusion (periplasm) (2AGPG140tipp)
   2-Acyl-sn-glycero-3-phosphoglycerol (n-C14:0) [periplasm] => 2-Acyl-sn-glycero-3-phosphoglycerol (n-C14:0) [cytosol]
   MetaNetX MNXR94765

301. Fatty-acid-CoA ligase (tetradecanoate transport via vectoral Co-A coupling) (FACOAL140t2pp)
   ATP [cytosol] + CoA [cytosol] + H+ [periplasm] + Tetradecanoate (n-C14:0) [periplasm] => AMP [cytosol] + H+ [cytosol] + Diphosphate [cytosol] + Tetradecanoyl-CoA (n-C14:0CoA) [cytosol]
   Genes: ROTMU0001_RS00645
   MetaNetX MNXR99147

302. Fatty-acid-CoA thioesterase (tetradecanoate) (FACOAE140), EC 3.1.2.2
   H2O + Tetradecanoyl-CoA (n-C14:0CoA) => CoA + H+ + Tetradecanoate (n-C14:0)  (cytosol)
   Genes: ROTMU0001_RS03385
   MetaNetX MNXR99129

303. Fatty acid  CoA ligase  tetradecanoate (FACOAL140)
   ATP + CoA + Tetradecanoate (n-C14:0) => AMP + Diphosphate + Tetradecanoyl-CoA (n-C14:0CoA)  (cytosol)
   Genes: ROTMU0001_RS00645 or ROTMU0001_RS02040
   MetaNetX MNXR99145

304. Dextrin transport in via proton symport (DEXTRINt2)
   Dextrin [extracellular space] + H+ [extracellular space] => Dextrin [cytosol] + H+ [cytosol]
   MetaNetX MNXR97260

305. Maltodextrin glucosidase  dextrin (MLTG6)
   Dextrin + 2 H2O => 2 D-Glucose  (cytosol)
   Genes: ROTMU0001_RS04905
   MetaNetX MNXR101624

306. B-galactosidase (LACZ), EC 3.2.1.108, 3.2.1.23
   H2O + Lactose <=> D-Galactose + D-Glucose  (cytosol)
   Genes: lacZ
   Rhea 10076, 10077; KEGG R01100, R06114; MetaNetX MNXR101000

307. Diguanylate cyclase (DGUNC)
   2 GTP => Cyclic diguanosine monophosphate + 2 Diphosphate  (cytosol)
   Genes: ROTMU0001_RS08215
   MetaNetX MNXR97353

308. 3,5-cyclic-nucleotide phosphodiesterase (CDGUNPD)
   Cyclic diguanosine monophosphate + H2O => 5-Phosphoguanylyl(3->5)guanosine + H+  (cytosol)
   Genes: ROTMU0001_RS03680 or ROTMU0001_RS02620
   MetaNetX MNXR96524

309. Linear diguanylate phosphodiesterase (LDGUNPD)
   5-Phosphoguanylyl(3->5)guanosine + H2O => 2 GMP + H+  (cytosol)
   MetaNetX MNXR101036

310. Transport of Dihydroxyacetone Phosphate (DHAPtr)
   Dihydroxyacetone phosphate [extracellular space] <=> Dihydroxyacetone phosphate [cytosol]

311. Alkaline phosphatase (ALKP_1)
   Dihydroxyacetone phosphate + H2O => Dihydroxyacetone + Phosphate  (cytosol)

312. 4,5-dihydroxy-2,3-pentanedione cyclization (spontaneous) (DHPTDCs2)
   4,5-dihydroxy-2,3-pentanedione => (2R,4S)-2-methyl-2,4-dihydroxydihydrofuran-3-one  (cytosol)
   Genes: none (spontaneous)
   Rhea 35155, 35156; MetaNetX MNXR97442

313. (2R,4S)-2-methyl-2,3,3,4-tetrahydroxytetrahydrofuran synthesis (spontaneous) (MTHTHFSs)
   H2O + (2R,4S)-2-methyl-2,4-dihydroxydihydrofuran-3-one => (2R,4S)-2-methyl-2,3,3,4-tetrahydroxytetrahydrofuran  (cytosol)
   Genes: none (spontaneous)
   Rhea 35159, 35160; MetaNetX MNXR101756

314. Deoxyribose transport via ABC system (DRIBabc)
   ATP [cytosol] + Deoxyribose [extracellular space] + H2O [cytosol] => ADP [cytosol] + Deoxyribose [cytosol] + H+ [cytosol] + Phosphate [cytosol]
   Genes: uvrA
   MetaNetX MNXR97782

315. D-serine transport in via proton symport (periplasm) (DSERt2pp)
   H+ [periplasm] + D-Serine [periplasm] => H+ [cytosol] + D-Serine [cytosol]
   Genes: ROTMU0001_RS03185 or ROTMU0001_RS08715 or ROTMU0001_RS02400 or WP_155115061.1 or ROTMU0001_RS07320 or ROTMU0001_RS02250 or ROTMU0001_RS05125 or ROTMU0001_RS08720
   MetaNetX MNXR97798

316. D-serine dehydrogenase (DSERDHr)
   NADP+ + D-Serine => 2-Aminomalonate semialdehyde + H+ + NADPH  (cytosol)
   Genes: ROTMU0001_RS03480
   Rhea 30107, 30108; MetaNetX MNXR97797

317. L-serine dehydrogenase (LSERDHr), EC 1.1.1.276
   NADP+ + L-Serine <=> 2-Aminomalonate semialdehyde + H+ + NADPH  (cytosol)
   Genes: ROTMU0001_RS03480
   Rhea 21596, 21597; KEGG R06126; MetaNetX MNXR101242

318. D-serine transport via proton symport (DSERt2)
   H+ [cytosol] + D-Serine [cytosol] => H+ [extracellular space] + D-Serine [extracellular space]
   Genes: ROTMU0001_RS08720
   MetaNetX MNXR97798

319. Ethanesulfonate transport via ABC system (ETHSabc)
   ATP [cytosol] + Ethanesulfonate [extracellular space] + H2O [cytosol] => ADP [cytosol] + Ethanesulfonate [cytosol] + H+ [cytosol] + Phosphate [cytosol]
   Genes: ROTMU0001_RS08405
   MetaNetX MNXR97977

320. Iron (II) transport via ABC system (FE2abc)
   ATP [cytosol] + Fe2+ [extracellular space] + H2O [cytosol] => ADP [cytosol] + Fe2+ [cytosol] + H+ [cytosol] + Phosphate [cytosol]
   Genes: obgE
   MetaNetX MNXR99504

321. Fenton Reaction (SPOFE)
   Fe2+ + Hydrogen peroxide => 2 Superoxide anion + Iron (Fe3+)  (cytosol)

322. Superoxide dismutase (SPODM), EC 1.15.1.1
   2 Superoxide anion + 2 H+ => Hydrogen peroxide + O2  (cytosol)
   Genes: WP_155115016.1 or ROTMU0001_RS03050
   Rhea 20696, 20697; KEGG R00275; MetaNetX MNXR104498

323. Iron (II) transport via diffusion (extracellular to periplasm) (FE2tex)
   Fe2+ [extracellular space] <=> Fe2+ [periplasm]
   Rhea 28486, 28487; MetaNetX MNXR99505

324. Iron (II) transport via ABC system (GTP) (periplasm) (FE2Gabcpp)
   Fe2+ [periplasm] + GTP [cytosol] + H2O [cytosol] => Fe2+ [cytosol] + GDP [cytosol] + H+ [cytosol] + Phosphate [cytosol]
   Genes: obgE
   MetaNetX MNXR99502

325. Ferripyoverdine complex formation  P putida KT2440 specific (FE3PYOVDL2)
   Iron (Fe3+) + Pyoverdine P putida specific <=> Ferrypyoverdine P putida KT2440 specific  (extracellular space)
   Genes: none (spontaneous)

326. Iron (III) transport via ABC system (FE3abc), EC 3.6.3.30
   ATP [cytosol] + Iron (Fe3+) [extracellular space] + H2O [cytosol] => ADP [cytosol] + Iron (Fe3+) [cytosol] + H+ [cytosol] + Phosphate [cytosol]
   Genes: ROTMU0001_RS08625 or uvrA or ROTMU0001_RS09130 or (ROTMU0001_RS08625 and uvrA)
   Rhea 12332, 12333; MetaNetX MNXR99525

327. Iron (III) transport via diffusion (extracellular to periplasm) (FE3tex)
   Iron (Fe3+) [extracellular space] <=> Iron (Fe3+) [periplasm]
   Rhea 34971, 34972; MetaNetX MNXR99522

328. Iron (III) transport via ABC system (GTP) (periplasm) (FE3Gabcpp)
   Iron (Fe3+) [periplasm] + GTP [cytosol] + H2O [cytosol] => Iron (Fe3+) [cytosol] + GDP [cytosol] + H+ [cytosol] + Phosphate [cytosol]
   Genes: obgE
   MetaNetX MNXR99513

329. Fe-enterobactin transport via ton system (extracellular) (FEENTERtonex)
   Fe-enterobactin [extracellular space] + H+ [periplasm] => Fe-enterobactin [periplasm] + H+ [cytosol]
   MetaNetX MNXR99549

330. Fe-enterobactin transport via ABC system (periplasm) (FEENTERabcpp), EC 3.6.3.34
   ATP [cytosol] + Fe-enterobactin [periplasm] + H2O [cytosol] => ADP [cytosol] + Fe-enterobactin [cytosol] + H+ [cytosol] + Phosphate [cytosol]
   Genes: (ROTMU0001_RS00125 and ROTMU0001_RS00130 and ROTMU0001_RS00120) or (ROTMU0001_RS00125 and ROTMU0001_RS07555 and ROTMU0001_RS00120)
   MetaNetX MNXR99546

331. Enterochelin Esterase (Fe containing) (ENTERES2)
   Fe-enterobactin + 3 H2O => 3 2,3-dihydroxybenzoylserine + Iron (Fe3+) + 2 H+  (cytosol)
   Genes: ROTMU0001_RS00135
   Rhea 30111, 30112; MetaNetX MNXR97935

332. 2 3 dihydroxybenzoylserine hydrolase (DHBSH_1)
   2,3-dihydroxybenzoylserine + H2O => 2,3-Dihydroxybenzoate + L-Serine  (cytosol)
   MetaNetX MNXR97370

333. 2,3-dihydroxybenzoate adenylate synthase (DHBS), EC 2.7.7.58
   2,3-Dihydroxybenzoate + ATP + H+ => (2,3-Dihydroxybenzoyl)adenylate + Diphosphate  (cytosol)
   Genes: ROTMU0001_RS00140
   Rhea 20229, 20230; KEGG R01504; MetaNetX MNXR97369

334. Enterochelin synthase (ENTCS)
   3 (2,3-Dihydroxybenzoyl)adenylate + 3 L-seryl-AMP => 6 AMP + Enterochelin + 10 H+  (cytosol)
   Rhea 28566, 28567; MetaNetX MNXR97933

335. Enterochelin Esterase (ENTERES), EC 3.1.1.-
   Enterochelin + 3 H2O => 3 2,3-dihydroxybenzoylserine + 2 H+  (cytosol)
   Genes: ROTMU0001_RS00135
   Rhea 28018, 28019; MetaNetX MNXR97934

336. Enterochelin transport2 via ABC system periplasm (FEENTER2tpp)
   ATP [cytosol] + Enterochelin [cytosol] + H2O [cytosol] => ADP [cytosol] + Enterochelin [periplasm] + H+ [cytosol] + Phosphate [cytosol]
   Genes: ROTMU0001_RS03930
   MetaNetX MNXR99542